Disease: Psoriasis
KEGG disease H01656
Category: Immune system disease; Skin disease

Psoriasis (PSORS) is a chronic, immune-mediated inflammatory skin disease, characterized by increased propagation of the epidermis with dilation of dermal capillaries. The major symptoms of psoriasis are itchy, scaly, and flaky skin, swelling, pain, and disfiguring skin lesions. Plaque psoriasis is the most common form. Other forms include flexural, guttate, nail, inverse psoriasis, erythroderma, and psoriatic arthritis.

## Genes
* (PSORS1) HLA-C (major histocompatibility complex, class I, C)
* (PSORS2) CARD14 (caspase recruitment domain family member 14)
* (PSORS13) TRAF3IP2 (TRAF3 interacting protein 2)
* (PSORS14) IL36RN (interleukin 36 receptor antagonist)
* (PSORS15) AP1S3 (adaptor related protein complex 1 subunit sigma 3)

## Networks
* Lysosome biogenesis (nt06550)

## Drugs
* Dexamethasone sodium phosphate
* Hydrocortisone
* Prednisolone
* Betamethasone dipropionate
* Calcitriol
* Anthralin
* Methoxsalen
* Calcipotriene
* Calcipotriol hydrate
* Tazarotene
* Roflumilast
* Tapinarof
* Calcipotriene and betamethasone dipropionate
* Halobetasol and tazarotene
* Acitretin
* Methylprednisolone
* Desoximetasone
* Halobetasol propionate
* Clobetasol propionate
* Corticotropin
* Cortisone acetate
* Methotrexate
* Methotrexate sodium
* Apremilast
* Etanercept
* Infliximab
* Adalimumab
* Ustekinumab
* Secukinumab
* Brodalumab
* Ixekizumab
* Guselkumab
* Tildrakizumab
* Risankizumab
* Bimekizumab
* Cyclosporine
* Tofacitinib citrate
* Deucravacitinib
* Icotrokinra hydrochloride

## Classification
* Human diseases in ICD-11 classification > 14 Diseases of the skin > Inflammatory dermatoses > Papulosquamous dermatoses > EA90  Psoriasis
* Pathway-based classification of diseases > Cellular processes > nt06550  Lysosome biogenesis

## Cross-references
* ICD-11: EA90
* MeSH: D011565
* OMIM: 177900 602723 614070 614204 616106

## References
* Weigle N and McBane S. Psoriasis. Am Fam Physician 87:626-33 (2013)
* Limaye K. Psoriasis: an overview and update. Nurse Pract 40:23-6 (2015) doi:10.1097/01.NPR.0000453651.30695.43
* Asumalahti K et al. A candidate gene for psoriasis near HLA-C, HCR (Pg8), is highly polymorphic with a disease-associated susceptibility allele. Hum Mol Genet 9:1533-42 (2000) PMID:10888604 [PSORS1]
* Jordan CT et al. PSORS2 is due to mutations in CARD14. Am J Hum Genet 90:784-95 (2012) PMID:22521418 [PSORS2]
* Huffmeier U et al. Common variants at TRAF3IP2 are associated with susceptibility to psoriatic arthritis and psoriasis. Nat Genet 42:996-9 (2010) PMID:20953186 [PSORS13]
* Farooq M et al. Mutation analysis of the IL36RN gene in 14 Japanese patients with generalized pustular psoriasis. Hum Mutat 34:176-83 (2013) PMID:22903787 [PSORS14]
* Setta-Kaffetzi N et al. AP1S3 mutations are associated with pustular psoriasis and impaired Toll-like receptor 3 trafficking. Am J Hum Genet 94:790-7 (2014) PMID:24791904 [PSORS15]
